MNXR202357: proline betaine--corrinoid protein Co-methyltransferase

Reaction: N-methyl-L-proline (MNXM12285) + methyl-Co(III)-[quaternary-amine-specific corrinoid protein] (MNXM1563293) = Co(I)-[quaternary-amine-specific corrinoid protein] (MNXM1563292) + L-proline betaine (MNXM18941)
Not balanced or not checked.
EC numbers: 2.1.1.388 (proline betaine--corrinoid protein Co-methyltransferase)

The same reaction in each source database:
- Rhea 75879: Co(I)-[quaternary-amine-specific corrinoid protein] + L-proline betaine + H(+) = methyl-Co(III)-[quaternary-amine-specific corrinoid protein] + N-methyl-L-proline
